Organism: Saccharomyces cerevisiae S288C
Location: Mitochondrion. Mitochondrion inner membrane
General function: Energy production and conversion
Specific function: Mitochondrial membrane ATP synthase (F(1)F(0) ATP synthase or Complex V) produces ATP from ADP in the presence of a proton gradient across the membrane which is generated by electron transport complexes of the respiratory chain. F-type ATPases consist of two structural domains, F(1) - containing the extramembraneous catalytic core and F(0) - containing the membrane proton channel, linked together by a central stalk and a peripheral stalk. During catalysis, ATP synthesis in the catalytic domain of F(1) is coupled via a rotary mechanism of the central stalk subunits to proton translocation. Part of the complex F(0) domain and the peripheric stalk, which acts as a stator to hold the catalytic alpha(3)beta(3) subcomplex and subunit a/ATP6 static relative to the rotary elements

Gene Ontology
Component: plasma membrane; cell part; membrane; proton-transporting ATP synthase complex, catalytic core F(1); macromolecular complex; protein complex; proton-transporting two-sector ATPase complex, catalytic domain
Function: transporter activity; transmembrane transporter activity; substrate-specific transmembrane transporter activity; ion transmembrane transporter activity; cation transmembrane transporter activity; hydrogen ion transporting ATP synthase activity, rotational mechanism; inorganic cation transmembrane transporter activity; monovalent inorganic cation transmembrane transporter activity; hydrogen ion transmembrane transporter activity
Process: cellular nitrogen compound metabolic process; nucleobase, nucleoside, nucleotide and nucleic acid metabolic process; nucleobase, nucleoside and nucleotide metabolic process; nucleoside phosphate metabolic process; metabolic process; nucleotide metabolic process; purine nucleotide metabolic process; purine nucleotide biosynthetic process; purine nucleoside triphosphate biosynthetic process; purine ribonucleoside triphosphate biosynthetic process; ATP biosynthetic process; ATP synthesis coupled proton transport; nitrogen compound metabolic process

References
PMID 2971156, PMID 2146269, PMID 9169867, PMID 17322287, PMID 14562106, PMID 17761666

Protein: ATP synthase subunit 5, mitochondrial (ATP5, YDR298C, UniProt P09457); also called ATP synthase chain 5, Oligomycin sensitivity conferral protein, OSCP